Relations between molecules in a Homo sapiens pathway from PathBank.
The pairs below are inferred automatically from reactions and complexes. Any citations are for those, not for the pair itself.

azathioprine is used to produce 1-Methyl-4-nitroimidazole, purine-6-thiol.

Genes (0): 
Small molecules (3): 1-Methyl-4-nitroimidazole; azathioprine; purine-6-thiol

Pathway: Azathioprine Metabolism Pathway